sulfur reduction III

Organisms with evidence: Pyrococcus furiosus
Source: MetaCyc

Identifier: PWY-7976
Synonyms: sulfur respiration; sulphur respiration
Pathway class: Sulfur Reduction
Expected taxonomic range: Archaea

Reactions in order:
1. S0 + NAD(P)H + H+ => hydrogen sulfide + NAD(P)+ (EC 1.8.1.18; RXN-14537)
   enzyme: NAD(P)H sulfur oxidoreductase [Pyrococcus furiosus], encoded by PF1186; cofactors: FAD

Genes (1): PF1186
